Zg16 (MGI:MGI:1916286)
GO-CAM causal activity model. Organism: Mus musculus.

Annotated activities:
- Zg16 acts causally upstream of or within interleukin-6 production [mutant phenotype: PMID 27849619]
- Zg16 acts causally upstream of or within interleukin-4 production [mutant phenotype: PMID 27849619]
- Zg16 acts causally upstream of or within cytokine production [mutant phenotype: PMID 27849619]
- Zg16 acts causally upstream of or within type II interferon production [mutant phenotype: PMID 27849619]
- Zg16 acts causally upstream of or within tumor necrosis factor production [mutant phenotype: PMID 27849619]
- Zg16 acts causally upstream of or within defense response to Gram-positive bacterium [mutant phenotype: PMID 27849619]
- Zg16 acts causally upstream of or within suppression of symbiont entry into host [mutant phenotype: PMID 27849619]
- Zg16 has peptidoglycan binding [direct assay: PMID 27849619]
Other statements:
- Zg16 (located in mucus layer) [direct assay: PMID 27849619]